Silicon Dioxide (part 4 of 5)
Mus musculus, Comparative Toxicogenomics Database, MeSH D012822

- LIAS protein promotes the reaction [Silicon Dioxide results in increased expression of TGFB1 protein] (PMID 32017981)
- LIAS protein promotes the reaction [Silicon Dioxide results in increased expression of VIM protein] (PMID 32017981)
- LIAS protein results in decreased susceptibility to Silicon Dioxide (PMID 32017981)
- [Gold co-treated with Silicon Dioxide] results in increased secretion of LIF protein (PMID 22155353)
- MERTK gene mutant form inhibits the reaction [Silicon Dioxide results in increased expression of MAP1LC3B protein modified form] (PMID 33232774)
- 2-(2-amino-3-methoxyphenyl)-4H-1-benzopyran-4-one inhibits the reaction [Silicon Dioxide results in increased phosphorylation of MAPK1 protein] (PMID 19778233)
- 2-(2-amino-3-methoxyphenyl)-4H-1-benzopyran-4-one inhibits the reaction [Silicon Dioxide results in increased phosphorylation of MAPK3 protein] (PMID 19778233)
- MARCO protein results in increased uptake of and results in decreased susceptibility to Silicon Dioxide (PMID 19151164)
- Captopril inhibits the reaction [Silicon Dioxide results in decreased expression of MAS1 protein] (PMID 33007385)
- goralatide inhibits the reaction [Silicon Dioxide results in decreased expression of MAS1 protein] (PMID 33007385)
- Losartan inhibits the reaction [Silicon Dioxide results in decreased expression of MAS1 protein] (PMID 33007385)
- MERTK gene mutant form inhibits the reaction [Silicon Dioxide results in decreased expression of MTOR protein modified form] (PMID 33232774)
- MERTK gene mutant form inhibits the reaction [Silicon Dioxide results in increased expression of SQSTM1 protein] (PMID 33232774)
- MERTK protein affects the reaction [Silicon Dioxide results in increased expression of SOCS1 mRNA] (PMID 31284023)
- MERTK protein affects the reaction [Silicon Dioxide results in increased expression of SOCS1 protein] (PMID 31284023)
- MERTK protein affects the reaction [Silicon Dioxide results in increased expression of TGFB1 mRNA] (PMID 31284023)
- MERTK protein affects the reaction [Silicon Dioxide results in increased expression of TGFB1 protein] (PMID 31284023)
- MERTK protein affects the reaction [Silicon Dioxide results in increased expression of TNF protein] (PMID 31284023)
- MERTK protein affects the susceptibility to Silicon Dioxide (PMID 31284023)
- MIR125A mRNA inhibits the reaction [Silicon Dioxide results in increased expression of VIM protein] (PMID 30658076)
- MIR125A mRNA inhibits the reaction [Silicon Dioxide results in increased phosphorylation of STAT3 protein] (PMID 30658076)
- MIR200C mRNA inhibits the reaction [Silicon Dioxide results in increased expression of VIM protein] (PMID 29113749)
- MIR200C mRNA inhibits the reaction [Silicon Dioxide results in increased expression of ZEB1 protein] (PMID 29113749)
- MIR23C mRNA inhibits the reaction [Silicon Dioxide results in increased expression of MMP2 mRNA] (PMID 29216763)
- MIR23C mRNA inhibits the reaction [Silicon Dioxide results in increased expression of MMP2 protein] (PMID 29216763)
- MIR23C mRNA inhibits the reaction [Silicon Dioxide results in increased expression of MMP9 mRNA] (PMID 29216763)
- MIR23C mRNA inhibits the reaction [Silicon Dioxide results in increased expression of MMP9 protein] (PMID 29216763)
- MIR23C mRNA inhibits the reaction [Silicon Dioxide results in increased expression of TGFB1 protein] (PMID 29216763)
- MIR490 mRNA inhibits the reaction [Silicon Dioxide results in increased expression of TGFBR1 mRNA] (PMID 33482250)
- MIR6236 promotes the reaction [Silicon Dioxide results in decreased expression of TRIM32 mRNA] (PMID 39742911)
- MIR6236 promotes the reaction [Silicon Dioxide results in decreased expression of TRIM32 protein] (PMID 39742911)
- necrostatin-1 inhibits the reaction [Silicon Dioxide results in increased phosphorylation of MLKL protein] (PMID 34843873)
- Silicon Dioxide results in increased expression of and results in increased phosphorylation of MLKL protein (PMID 34843873)
- Vitamin D inhibits the reaction [Silicon Dioxide results in decreased expression of MMP9 protein] (PMID 30698894)
- [MYD88 protein co-treated with TICAM1 protein] affects the susceptibility to Silicon Dioxide (PMID 18604214)
- erastin promotes the reaction [Silicon Dioxide results in increased expression of NFATC2 protein] (PMID 37075931)
- ferrostatin-1 inhibits the reaction [Silicon Dioxide results in increased expression of NFATC2 protein] (PMID 37075931)
- N-butyloxycarbonyl-methionyl-aspartyl-glycyl-cysteinyl-glutamyl-leucine inhibits the reaction [Silicon Dioxide results in increased expression of NFATC2 protein] (PMID 37075931)
- WNT5A protein promotes the reaction [Silicon Dioxide results in increased expression of NFATC2 protein] (PMID 37075931)
- [Silicon Dioxide co-treated with Vitamin D] results in increased expression of NFE2L2 protein (PMID 30698894)
- PINK1 protein inhibits the reaction [Silicon Dioxide results in increased expression of NLRP3 mRNA] (PMID 36309172)
- PINK1 protein inhibits the reaction [Silicon Dioxide results in increased expression of NLRP3 protein] (PMID 36309172)
- Acetylcysteine inhibits the reaction [Silicon Dioxide results in increased expression of NOS2 mRNA] (PMID 39362619)
- Acetylcysteine inhibits the reaction [Silicon Dioxide results in increased expression of NOS2 protein] (PMID 39362619)
- [Silicon Dioxide results in increased abundance of Silicon] which results in decreased expression of PECAM1 mRNA (PMID 39353502)
- 2-(4-morpholinyl)-8-phenyl-4H-1-benzopyran-4-one inhibits the reaction [[Silicon Dioxide results in increased abundance of Silicon] which results in increased phosphorylation of PIK3R1 protein] (PMID 39353502)
- [Silicon Dioxide results in increased abundance of Silicon] which results in increased phosphorylation of PIK3R1 protein (PMID 39353502)
- PINK1 protein inhibits the reaction [Silicon Dioxide results in increased expression of TGFB1 mRNA] (PMID 36309172)
- PINK1 protein inhibits the reaction [Silicon Dioxide results in increased expression of TGFB1 protein] (PMID 36309172)
- [Gold co-treated with Silicon Dioxide] results in increased expression of PTGS2 mRNA (PMID 22155353)
- Vitamin D inhibits the reaction [Silicon Dioxide results in increased phosphorylation of RELA protein] (PMID 30698894)
- necrostatin-1 inhibits the reaction [Silicon Dioxide results in increased phosphorylation of RIPK3 protein] (PMID 34843873)
- [SOD3 gene mutant form results in increased susceptibility to Silicon Dioxide] which results in increased expression of S100A4 mRNA (PMID 30453980)
- [Silicon Dioxide co-treated with Lipopolysaccharides] results in increased expression of SERPINB2 mRNA (PMID 22273745)
- erastin promotes the reaction [Silicon Dioxide results in decreased expression of SLC7A11 protein] (PMID 37075931)
- KN 93 inhibits the reaction [Silicon Dioxide results in decreased expression of SLC7A11 protein] (PMID 37075931)
- WNT5A protein promotes the reaction [Silicon Dioxide results in decreased expression of SLC7A11 protein] (PMID 37075931)
- [Silicon Dioxide results in increased abundance of Silicon] which results in increased expression of SNAI1 protein (PMID 39353502)
- ferulic acid inhibits the reaction [Silicon Dioxide results in increased expression of SNAI2 protein] (PMID 33428986)
- Acetylcysteine inhibits the reaction [Silicon Dioxide results in decreased expression of SOD1 mRNA] (PMID 39362619)
- Acetylcysteine inhibits the reaction [Silicon Dioxide results in decreased expression of SOD1 protein] (PMID 39362619)
- SOD3 gene mutant form results in increased susceptibility to Silicon Dioxide (PMID 30453980)
- [SOD3 gene mutant form results in increased susceptibility to Silicon Dioxide] which results in increased expression of TIMP1 mRNA (PMID 30453980)
- Estrogens inhibits the reaction [Silicon Dioxide results in increased expression of SPP1 protein] (PMID 26955063)
- [Gold co-treated with Silicon Dioxide] results in increased expression of STAT1 mRNA (PMID 22155353)
- [Silicon Dioxide co-treated with Lipopolysaccharides] results in increased expression of STAT2 mRNA (PMID 22273745)
- [Gold co-treated with Silicon Dioxide] results in increased expression of STAT3 mRNA (PMID 22155353)
- [Silicon Dioxide co-treated with Lipopolysaccharides] results in decreased expression of STAT5A mRNA (PMID 22273745)
- [Silicon Dioxide results in increased abundance of Silicon] which results in decreased expression of TEK mRNA (PMID 39353502)
- 2-(2-amino-3-methoxyphenyl)-4H-1-benzopyran-4-one inhibits the reaction [Silicon Dioxide results in increased expression of TGFB1 protein] (PMID 19778233)
- Glycyrrhizic Acid inhibits the reaction [Silicon Dioxide results in increased secretion of TGFB1 protein] (PMID 39800143)
- necrostatin-1 inhibits the reaction [Silicon Dioxide results in increased expression of TGFB1 protein] (PMID 34843873)
- SB 203580 inhibits the reaction [Silicon Dioxide results in increased expression of TGFB1 protein] (PMID 19778233)
- [Silicon Dioxide co-treated with Ovalbumin] results in decreased expression of TGFB1 mRNA (PMID 38380914)
- [Silicon Dioxide co-treated with Ovalbumin] results in decreased expression of TGFB1 protein (PMID 38380914)
- Vitamin D inhibits the reaction [Silicon Dioxide results in increased expression of TGFB1 protein] (PMID 30698894)
- Glycyrrhizic Acid inhibits the reaction [Silicon Dioxide results in decreased expression of TJP1 mRNA] (PMID 39800143)
- 2-(2-amino-3-methoxyphenyl)-4H-1-benzopyran-4-one inhibits the reaction [Silicon Dioxide results in increased expression of TNF protein] (PMID 19778233)
- [Chromium Alloys co-treated with titanium alloy (TiAl6V4) co-treated with titanium nitride co-treated with Silicon Dioxide] results in increased expression of TNF protein (PMID 12168658)
- Dexamethasone inhibits the reaction [Silicon Dioxide results in increased expression of TNF mRNA] (PMID 21414392)
- ferulic acid inhibits the reaction [Silicon Dioxide results in increased expression of TNF protein] (PMID 33428986)
- [Gold co-treated with Silicon Dioxide] results in increased secretion of TNF protein (PMID 22155353)
- lipopolysaccharide, E coli O55-B5 promotes the reaction [[Chromium Alloys co-treated with titanium alloy (TiAl6V4) co-treated with titanium nitride co-treated with Silicon Dioxide] results in increased expression of TNF protein] (PMID 12168658)
- necrostatin-1 inhibits the reaction [Silicon Dioxide results in increased expression of TNF protein] (PMID 34843873)
- [titanium dioxide co-treated with Silicon Dioxide] results in increased expression of TNF protein (PMID 19875681)
- Vitamin D inhibits the reaction [Silicon Dioxide results in increased expression of TNF mRNA] (PMID 30698894)
- [Silicon Dioxide co-treated with Vitamin D] results in increased expression of VDR protein (PMID 30698894)
- [Silicon Dioxide results in increased abundance of Silicon] which results in decreased expression of VEGFA mRNA (PMID 39353502)
- 2-(1-carboxy-2-(3-(3,5-dichlorobenzyl)-3H-imidazol-4-yl)ethylamino)-4-methylpentanoic acid promotes the reaction [Silicon Dioxide results in increased expression of VIM protein] (PMID 33007385)
- 7-Ala-angiotensin (1-7) promotes the reaction [Silicon Dioxide results in increased expression of VIM protein] (PMID 33007385)
- Captopril inhibits the reaction [Silicon Dioxide results in increased expression of VIM protein] (PMID 33007385)
- ferulic acid inhibits the reaction [Silicon Dioxide results in increased expression of VIM protein] (PMID 33428986)
- goralatide inhibits the reaction [Silicon Dioxide results in increased expression of VIM protein] (PMID 33007385)
- Losartan inhibits the reaction [Silicon Dioxide results in increased expression of VIM protein] (PMID 33007385)
- [Silicon Dioxide results in increased abundance of Silicon] which results in decreased expression of VWF mRNA (PMID 39353502)
- erastin promotes the reaction [Silicon Dioxide results in increased expression of WNT5A protein] (PMID 37075931)
- ferrostatin-1 inhibits the reaction [Silicon Dioxide results in increased expression of WNT5A protein] (PMID 37075931)
- KN 93 inhibits the reaction [Silicon Dioxide results in increased expression of WNT5A protein] (PMID 37075931)
- neo-gambogic acid inhibits the reaction [Silicon Dioxide results in increased expression of ZC3H12A protein] (PMID 27616297)

Effects on cell and tissue processes:
- Silicon Dioxide results in increased activation of protein kinase B activity, in RAW 264.7 Cells (PMID 27616297)
- 2-(2-amino-3-methoxyphenyl)-4H-1-benzopyran-4-one inhibits the reaction [Silicon Dioxide results in increased AP-1 adaptor complex binding], in RAW 264.7 Cells (PMID 19778233)
- Silicon Dioxide results in increased AP-1 adaptor complex binding, in RAW 264.7 Cells (PMID 19778233)
- Silicon Dioxide results in increased apoptotic nuclear changes, in Lung (PMID 31082419)
- Silicon Dioxide analog results in increased apoptotic process, in Neurons, Cell Line, Tumor (PMID 24831964)
- Silicon Dioxide analog results in increased apoptotic process, in Testis, Cell Line (PMID 26263183)
- Silicon Dioxide results in increased apoptotic process, in Cerebellum (PMID 39362619)
- Adenosine inhibits the reaction [[Silicon Dioxide affects ATP metabolic process] which results in decreased abundance of Adenosine Triphosphate], in Pulmonary Alveoli, Macrophages, Cells, Cultured (PMID 34170461)
- CA 074 methyl ester inhibits the reaction [[Silicon Dioxide affects ATP metabolic process] which results in decreased abundance of Adenosine Triphosphate], in Pulmonary Alveoli, Macrophages, Cells, Cultured (PMID 34170461)
- Glucose inhibits the reaction [[Silicon Dioxide affects ATP metabolic process] which results in decreased abundance of Adenosine Triphosphate], in Pulmonary Alveoli, Macrophages, Cells, Cultured (PMID 34170461)
- Silicon Dioxide affects ATP metabolic process, in Pulmonary Alveoli, Macrophages, Cell Line (PMID 34170461)
- Silicon Dioxide affects ATP metabolic process, in Pulmonary Alveoli, Macrophages (PMID 34170461)
- Silicon Dioxide affects ATP metabolic process, in Pulmonary Alveoli, Macrophages, Cells, Cultured (PMID 34170461)
- [Silicon Dioxide affects ATP metabolic process] which results in decreased abundance of Adenosine Triphosphate, in Pulmonary Alveoli, Macrophages, Cell Line (PMID 34170461)
- [Silicon Dioxide affects ATP metabolic process] which results in decreased abundance of Adenosine Triphosphate, in Pulmonary Alveoli, Macrophages (PMID 34170461)
- [Silicon Dioxide affects ATP metabolic process] which results in decreased abundance of Adenosine Triphosphate, in Pulmonary Alveoli, Macrophages, Cells, Cultured (PMID 34170461)
- GAS6 gene mutant form inhibits the reaction [Silicon Dioxide results in decreased autophagosome-lysosome fusion], in Lung (PMID 33232774)
- MERTK gene mutant form inhibits the reaction [Silicon Dioxide results in decreased autophagosome-lysosome fusion], in Lung (PMID 33232774)
- Silicon Dioxide results in decreased autophagosome-lysosome fusion, in Lung (PMID 33232774)
- GAS6 gene mutant form inhibits the reaction [Silicon Dioxide results in decreased autophagosome membrane disassembly], in Lung (PMID 33232774)
- MERTK gene mutant form inhibits the reaction [Silicon Dioxide results in decreased autophagosome membrane disassembly], in Lung (PMID 33232774)
- Silicon Dioxide results in decreased autophagosome membrane disassembly, in Lung (PMID 33232774)
- Silicon Dioxide analog results in increased autophagy, in RAW 264.7 Cells (PMID 28161448)
- 1,2-dioleoyl-sn-glycero-3-phosphoglycerol promotes the reaction [[Lipopolysaccharides results in increased susceptibility to Silicon Dioxide] which results in increased cell death], in Bone Marrow, Macrophages, Cells, Cultured (PMID 36860548)
- 3-beta-(2-(diethylamino)ethoxy)androst-5-en-17-one inhibits the reaction [[Lipopolysaccharides results in increased susceptibility to Silicon Dioxide] which results in increased cell death], in Bone Marrow, Macrophages, Cells, Cultured (PMID 36860548)
- [Lipopolysaccharides results in increased susceptibility to Silicon Dioxide] which results in increased cell death, in Bone Marrow, Macrophages, Cells, Cultured (PMID 36860548)
- Silicon Dioxide analog results in increased cell death, in RAW 264.7 Cells (PMID 28161448)
- Silicon Dioxide analog results in increased cell death, in Macrophages, Cell Line (PMID 24737200)
- Silicon Dioxide results in increased cell death, in Macrophages, Cell Line (PMID 24737200)
- Silicon Dioxide results in decreased cell growth, in Macrophages, Alveolar (PMID 29484482)
- Silicon Dioxide results in increased cell growth, in Lung, Extracellular Fluid, Macrophages (PMID 29484482)
- [Silicon Dioxide analog co-treated with Lipopolysaccharides] results in decreased cell population proliferation, in Kupffer Cells, Cell Line (PMID 24685903)
- Silicon Dioxide analog results in decreased cell population proliferation, in Neurons, Cell Line, Tumor (PMID 24831964)
- Silicon Dioxide affects cellular calcium ion homeostasis, in RAW 264.7 Cells, Macrophages (PMID 37075931)
- [Silicon Dioxide affects cellular calcium ion homeostasis] which results in increased export of Calcium, in RAW 264.7 Cells, Macrophages (PMID 37075931)
- HECTD1 protein inhibits the reaction [Silicon Dioxide results in increased cellular metabolic process], in Lung, Microvessels, Cell Line (PMID 34979141)
- Silicon Dioxide results in decreased cellular metabolic process, in Cerebellum, Astrocytes, Cell Line (PMID 39362619)
- Silicon Dioxide results in increased cellular metabolic process, in Lung, Microvessels, Cell Line (PMID 34979141)
- Silicon Dioxide results in increased cellular response to DNA damage stimulus, in Lung (PMID 30698894)
- Vitamin D inhibits the reaction [Silicon Dioxide results in increased cellular response to DNA damage stimulus], in Lung (PMID 30698894)
- Silicon Dioxide affects cellular sodium ion homeostasis, in Pulmonary Alveoli, Macrophages, Cell Line, Intracellular Space (PMID 34170461)
- 2-(4-morpholinyl)-8-phenyl-4H-1-benzopyran-4-one inhibits the reaction [[[Silicon Dioxide results in increased abundance of Silicon] which results in increased collagen biosynthetic process] which results in increased abundance of Hydroxyproline], in Lung (PMID 39353502)
- AGER protein affects the reaction [[Silicon Dioxide results in increased collagen biosynthetic process] which results in increased abundance of Hydroxyproline], in Lung (PMID 39800143)
- ferulic acid inhibits the reaction [Silicon Dioxide results in increased collagen biosynthetic process], in Lung (PMID 33428986)
- Glycyrrhizic Acid inhibits the reaction [[Silicon Dioxide results in increased collagen biosynthetic process] which results in increased abundance of Hydroxyproline], in Lung (PMID 39800143)
- [Silicon Dioxide results in increased abundance of Silicon] which results in increased collagen biosynthetic process, in Lung (PMID 39353502)
- [[Silicon Dioxide results in increased abundance of Silicon] which results in increased collagen biosynthetic process] which results in increased abundance of Hydroxyproline, in Lung (PMID 39353502)
- Silicon Dioxide results in increased collagen biosynthetic process, in Lung (PMID 33428986, 39800143)
- [Silicon Dioxide results in increased collagen biosynthetic process] which results in increased abundance of Hydroxyproline, in Lung (PMID 39800143)
- AGER protein affects the reaction [Silicon Dioxide results in increased collagen fibril organization], in Lung (PMID 39800143)
- Glycyrrhizic Acid inhibits the reaction [Silicon Dioxide results in increased collagen fibril organization], in Lung (PMID 39800143)
- MIR23C mRNA inhibits the reaction [[Silicon Dioxide results in increased collagen fibril organization] which results in increased abundance of Hydroxyproline], in Lung (PMID 29216763)
- MIR490 protein inhibits the reaction [Silicon Dioxide results in increased collagen fibril organization], in Lung (PMID 33482250)
- PINK1 protein inhibits the reaction [Silicon Dioxide results in increased collagen fibril organization], in Lung (PMID 36309172)
- Silicon Dioxide results in increased collagen fibril organization, in Lung (PMID 29216763, 33482250, 34481903)
- [Silicon Dioxide results in increased collagen fibril organization] which results in increased abundance of Hydroxyproline, in Lung (PMID 29216763)
- PINK1 protein inhibits the reaction [[Silicon Dioxide affects collagen metabolic process] which results in increased abundance of Hydroxyproline], in Lung (PMID 36309172)
- Silicon Dioxide affects collagen metabolic process, in Lung (PMID 36309172)
- [Silicon Dioxide affects collagen metabolic process] which results in increased abundance of Hydroxyproline, in Lung (PMID 36309172)
- GREM1 protein inhibits the reaction [Silicon Dioxide results in increased cytokine production involved in inflammatory response], in Lung (PMID 27428020)
- Silicon Dioxide results in increased cytokine production involved in inflammatory response, in Lung (PMID 27428020)
- ferulic acid inhibits the reaction [[Silicon Dioxide affects detection of oxidative stress] which results in increased abundance of Nitrites], in Lung (PMID 33428986)
- Silicon Dioxide affects detection of oxidative stress, in Lung (PMID 33428986)
- [Silicon Dioxide affects detection of oxidative stress] which results in increased abundance of Nitrites, in Lung (PMID 33428986)
- Silicon Dioxide results in increased detection of oxidative stress, in Cerebellum (PMID 39362619)
- [Silicon Dioxide results in increased detection of oxidative stress] which results in decreased abundance of Glutathione, in Cerebellum (PMID 39362619)
- [Silicon Dioxide results in increased detection of oxidative stress] which results in decreased activity of CAT protein, in Cerebellum (PMID 39362619)
- [Silicon Dioxide results in increased detection of oxidative stress] which results in decreased superoxide dismutase activity, in Cerebellum (PMID 39362619)
- [Silicon Dioxide results in increased detection of oxidative stress] which results in increased abundance of 8-Hydroxy-2'-Deoxyguanosine, in Cerebellum (PMID 39362619)
- [Silicon Dioxide results in increased detection of oxidative stress] which results in increased abundance of Malondialdehyde, in Cerebellum (PMID 39362619)
- Acetylcysteine inhibits the reaction [Silicon Dioxide results in increased DNA catabolic process, endonucleolytic], in Cerebellum, Astrocytes, Cell Line (PMID 39362619)
- Silicon Dioxide results in increased DNA catabolic process, endonucleolytic, in Cerebellum, Astrocytes, Cell Line (PMID 39362619)
- ACE2 protein affects the reaction [Silicon Dioxide results in increased epithelial to mesenchymal transition], in Lung (PMID 33007385)
- ACE protein affects the reaction [Silicon Dioxide results in increased epithelial to mesenchymal transition], in Lung (PMID 33007385)
- Captopril inhibits the reaction [Silicon Dioxide results in increased epithelial to mesenchymal transition], in Lung (PMID 33007385)
- goralatide inhibits the reaction [Silicon Dioxide results in increased epithelial to mesenchymal transition], in Lung (PMID 33007385)
- Losartan inhibits the reaction [Silicon Dioxide results in increased epithelial to mesenchymal transition], in Lung (PMID 33007385)
- Silicon Dioxide affects epithelial to mesenchymal transition, in Lung (PMID 36223831)
- [Silicon Dioxide results in increased abundance of Silicon] which results in increased epithelial to mesenchymal transition, in Lung (PMID 39353502)
- Silicon Dioxide results in increased epithelial to mesenchymal transition, in Lung (PMID 33007385)
- ACE2 protein affects the reaction [Silicon Dioxide results in increased extracellular matrix assembly], in Lung (PMID 33007385)
- ACE protein affects the reaction [Silicon Dioxide results in increased extracellular matrix assembly], in Lung (PMID 33007385)
- Captopril inhibits the reaction [Silicon Dioxide results in increased extracellular matrix assembly], in Lung (PMID 33007385)
- ferulic acid inhibits the reaction [Silicon Dioxide results in increased extracellular matrix assembly], in Lung (PMID 33428986)
- Losartan inhibits the reaction [Silicon Dioxide results in increased extracellular matrix assembly], in Lung (PMID 33007385)
- Silicon Dioxide results in increased extracellular matrix assembly, in Lung (PMID 33007385, 33428986)
- Silicon Dioxide results in increased ferroptosis, in RAW 264.7 Cells, Macrophages (PMID 37075931)
- WNT5A protein promotes the reaction [Silicon Dioxide results in increased ferroptosis], in RAW 264.7 Cells, Macrophages (PMID 37075931)
